Curated chemical-gene interactions, Comparative Toxicogenomics Database
Organism: Setaria cervi

Interactions in context:
- [the compound co-treated with Aspirin] results in increased expression of BAX protein (PMID 20362029)
- [the compound co-treated with Aspirin] results in decreased expression of BCL2 protein (PMID 20362029)

Compound: Diethylcarbamazine (MeSH D004049)
